Ortholog: diaminopimelate decarboxylase
KEGG ortholog K01586
Symbol: lysA
EC: 4.1.1.20

## Reactions catalysed
- meso-2,6-Diaminoheptanedioate <=> L-Lysine + CO2 (R00451)

## Pathways
- Lysine biosynthesis (map00300)
- D-Amino acid metabolism (map00470)
- Metabolic pathways (map01100)
- Biosynthesis of secondary metabolites (map01110)
- Microbial metabolism in diverse environments (map01120)
- Biosynthesis of amino acids (map01230)

## Modules
- Lysine biosynthesis, succinyl-DAP pathway, aspartate => lysine (M00016)
- Lysine biosynthesis, acetyl-DAP pathway, aspartate => lysine (M00525)
- Lysine biosynthesis, DAP dehydrogenase pathway, aspartate => lysine (M00526)
- Lysine biosynthesis, DAP aminotransferase pathway, aspartate => lysine (M00527)

## Functional classification
- Enzymes > 4. Lyases > 4.1  Carbon-carbon lyases > 4.1.1  Carboxy-lyases > 4.1.1.20  diaminopimelate decarboxylase

## Genes in model organisms
- Arabidopsis thaliana (thale cress): AT3G14390, AT5G11880
- Escherichia coli K-12 MG1655: lysA
- Bacillus subtilis subsp. subtilis 168: lysA
- Oryza sativa japonica (Japanese rice): DAPDC
- Mycobacterium tuberculosis H37Rv: lysA
- Pseudomonas aeruginosa PAO1: lysA
- Synechocystis sp. PCC 6803: lysA

## Cross-references
- COG: COG0019
- GO: 0008836

## References
- WHITE PJ and KELLY B. PURIFICATION AND PROPERTIES OF DIAMINOPIMELATE DECARBOXYLASE FROM ESCHERICHIA COLI. Biochem J 96:75-84 (1965) doi:10.1042/bj0960075
- Hudson AO et al. Biosynthesis of lysine in plants: evidence for a variant of the known bacterial pathways. Biochim Biophys Acta 1721:27-36 (2005) doi:10.1016/j.bbagen.2004.09.008
